Organism: Mus musculus
Source: CellChatDB v2

Ligand -> receptor pairs (+ joins subunits):
- Sema4a -> Nrp1+Plxna1 (cell-cell contact; PMID 27533782)
- Sema4a -> Nrp1+Plxna2 (cell-cell contact; PMID 27533782)
- Sema4a -> Nrp1+Plxna3 (cell-cell contact; PMID 27533782)
- Sema4a -> Nrp1+Plxna4 (cell-cell contact; PMID 27533782)
- Sema4a -> Plxnb1 (cell-cell contact; PMID 27533782)
- Sema4a -> Plxnb2 (cell-cell contact; PMID 27533782)
- Sema4a -> Plxnb3 (cell-cell contact; PMID 27533782)
- Sema4d -> Plxnb1 (cell-cell contact; PMID 27533782)
- Sema4d -> Plxnb2 (cell-cell contact; PMID 27533782)
- Sema4d -> Plxnb3 (cell-cell contact; PMID 27533782)
- Sema4c -> Plxnb2 (cell-cell contact; PMID 27533782)
- Sema4g -> Plxnb2 (cell-cell contact; PMID 27533782)
- Sema4a -> Timd2 (cell-cell contact; PMID 22325954)
- Sema4d -> Cd72 (cell-cell contact; PMID 22325954)

Ligand-side genes: Sema4a (Semaphorin-4A); Sema4c (Semaphorin-4C); Sema4d (Semaphorin-4D); Sema4g (Semaphorin-4G)
Receptor genes: Cd72 (B-cell differentiation antigen CD72); Nrp1 (Neuropilin-1); Plxna1 (Plexin-A1); Plxna2 (Plexin-A2); Plxna3 (Plexin-A3); Plxna4 (Plexin-A4); Plxnb1 (Plexin-B1); Plxnb2 (Plexin-B2); Plxnb3 (Plexin-B3); Timd2 (T-cell immunoglobulin and mucin domain-containing protein 2)

Signalling family: SEMA4 signalling